CPD-17283 (cpd36368) in ModelSEED biochemistry

formula C20H33OR, charge 0; SMILES *C(=O)CCCCCC/C=C\C/C=C\C/C=C\CCCCC

Synonyms: a [glycerolipid]-(8Z,11Z,14Z)-icosa-8,11,14-trienoate; a [glycerolipid]-(8Z,11Z,14Z)-icosatrienoate; a [glycerolipid]-(di-homo-gamma-linolenoate; a [glycerolipid]-di-homo-gamma-linolenate; an (8Z,11Z,14Z)-icosatrienoyl-containing glycerolipid

MetaCyc CPD-17265, CPD-17283; ChEBI 90076

Formed in:
- O2 + 2 H+ + 2 FERROCYTOCHROME-B5 + a [glycerolipid]-(11Z,14Z)-icosa-11,14-dienoate <=> 2 H2O + 2 FERRICYTOCHROME-B5 + CPD-17283 (rxn46128, EC 1.14.19.4)
- H+ + 8,11,14-Icosatrienoyl-CoA + RH <=> CoA + CPD-17283 (rxn47705)
- O2 + 2 H+ + a [glycerolipid]-(11Z,14Z)-icosa-11,14-dienoate + 2 Fe(II)-[cytochrome b5] <=> 2 H2O + CPD-17283 + 2 Fe(III)-[cytochrome b5] (rxn52349)
Consumed in:
- O2 + 2 H+ + 2 FERROCYTOCHROME-B5 + CPD-17283 <=> 2 H2O + 2 FERRICYTOCHROME-B5 + CPD-17284 (rxn42560, EC 1.14.19.30)
- O2 + 2 H+ + CPD-17283 + 2 Fe(II)-[cytochrome b5] <=> 2 H2O + CPD-17284 + 2 Fe(III)-[cytochrome b5] (rxn52243)
- H2O + CPD-17283 <=> 2 H+ + 8,11,14-Icosatrienoate + RH (rxn57118)